Curated chemical-gene interactions, Comparative Toxicogenomics Database
Organism: Homo sapiens

Interactions in context:
- CYP2D6 protein results in increased chemical synthesis of the compound (PMID 21184751)

Compound: 5-hydroxypropranolol (MeSH C542024)
